CellML model, repository biosimulations/biosimulations-physiome: Guyton Model: Aldosterone

Publication: PMID 4334846

This is a CellML 1.1 version of the Aldosterone Module of the Guyton Circulation model. To run, click on "Solve using OpenCell" and all dependent files and components will be imported. To run offline, please download all files from the workspace into the same directory and open "aldosterone_parent.cellml" in OpenCell.
This CellML model has been validated. Due to the differences between procedural code (in this case C-code) and declarative languages (CellML), some aspects of the original model were not able to be encapsulated by the CellML model (such as the damping of variables). This may effect the transient behaviour of the model, however the steady-state behaviour would remain the same. The equations in this file and the steady-state output from the model conform to the results from the MODSIM program.
Arthur Guyton (1919-2003) was an American physiologist who became famous for his 1950s experiments in which he studied the physiology of cardiac output and its relationship with the peripheral circulation. The results of these experiments challenged the conventional wisdom that it was the heart itself that controlled cardiac output. Instead Guyton demonstrated that it was the need of the body tissues for oxygen which was the real regulator of cardiac output. The "Guyton Curves" describe the relationship between right atrial pressures and cardiac output, and they form a foundation for understanding the physiology of circulation.
The Guyton model of fluid, electrolyte, and circulatory regulation is an extensive mathematical model of human circulatory physiology, capable of simulating a variety of experimental conditions, and contains a number of linked subsystems relating to circulation and its neuroendocrine control.
This is a CellML translation of the Guyton model of the regulation of the circulatory system. The complete model consists of separate modules each of which characterise a separate physiological subsystems. The Circulation Dynamics is the primary system, to which other modules/blocks are connected. The other modules characterise the dynamics of the kidney, electrolytes and cell water, thirst and drinking, hormone regulation, autonomic regulation, cardiovascular system etc, and these feedback on the central circulation model. The CellML code in these modules is based on the C code from the programme C-MODSIM created by Dr Jean-Pierre Montani.
This particular CellML model describes how aldosterone and its feedback control functions to modify the circulation. Two inputs are used for controlling aldosterone secretion, the potassium concentration in the extracellular fluids (CKE) and the effect of angiotensin (ANM) on aldosterone secretion. In turn, multiplier effects for aldosterone control of potassium (AMK) and sodium (AMNA) transport through cell membranes, especially through the kidney tubule membranes are calculated.
There are several publications referring to the Guyton model. One of these papers is cited below:
Circulation: Overall Regulation, A.C. Guyton, T.G. Coleman, and H.J. Granger, 1972, Annual Review of Physiology , 34, 13-44. PubMed ID: 4334846

Component input_values
  values: ANM = 0.987545, CKE = 4.44092 monovalent mEq per litre